MNXR204810: reaction in the MetaNetX namespace

Reaction: Ferrichrome [side 1] + H(+) [side 1] + ADP [side 1] + phosphate [side 1] = Ferrichrome [side 2] + ATP [side 1] + H2O [side 1]
Mass and charge balanced. Transport between compartments.
Compounds:
- Ferrichrome (MNXM1582419; vmhM:fecrm), C27H45FeN9O12, charge 0, SMILES C[C@H]([O-])N([O-])CCCC1N=C(O)CN=C(O)CN=C(O)CN=C(O)C(CCCN([O-])[C@H](C)[O-])N=C(O)C(CCCN([O-])[C@@H](C)[O-])N=C1O.[Fe+6]
- H(+) (MNXM1; mnx:PROTON), H, charge 1, SMILES [H+]
- ADP (MNXM40333; chebi:456216), C10H12N5O10P2, charge -3, SMILES NC1=NC=NC2=C1N=CN2[C@@H]1O[C@H](COP(=O)([O-])OP(=O)([O-])[O-])[C@@H](O)[C@H]1O
- phosphate (MNXM9; chebi:43474), HO4P, charge -2, SMILES [H]OP(=O)([O-])[O-]
- ATP (MNXM3; chebi:30616), C10H12N5O13P3, charge -4, SMILES NC1=NC=NC2=C1N=CN2[C@@H]1O[C@H](COP(=O)([O-])OP(=O)([O-])OP(=O)([O-])[O-])[C@@H](O)[C@H]1O
- H2O (WATER; mnx:WATER), H2O, charge 0, SMILES [H]O[H]

The same reaction in each source database:
- VMH FECRMabc: Water [cytosol] + ATP [cytosol] + Ferrichrome [extracellular] => h [cytosol] + ADP [cytosol] + hydrogenphosphate [cytosol] + Ferrichrome [cytosol]
- VMH FECRMabcpp: Water [cytosol] + ATP [cytosol] + Ferrichrome [periplasm] => h [cytosol] + ADP [cytosol] + hydrogenphosphate [cytosol] + Ferrichrome [cytosol]
